Pathway: NAD(+) biosynthesis
Organism: Leptospira borgpetersenii serovar Hardjo-bovis (strain L550)

Class: Cofactor biosynthesis

Sub-pathway: deamido-NAD(+) from nicotinate D-ribonucleotide
Step 1 of 1: Probable nicotinate-nucleotide adenylyltransferase, gene nadD (LBL_0618), UniProt Q054P9, EC 2.7.7.18
  nicotinate beta-D-ribonucleotide + ATP + H(+) = deamido-NAD(+) + diphosphate [RHEA:22860]
  Evidence for the pathway: by sequence model
